TRIM23 (tripartite motif containing 23)
Signalling relations curated in SPIKE. Organism: Homo sapiens.

- Interacts with: ZNF581 (IP) [PMID 16189514]; TRIM28 [PMID 11331580]; ZNF250 (IP) [PMID 16189514]; LNX1 (IP) [PMID 16189514, 16713569]; GEM (IP) [PMID 16189514]; FLAD1 (Y2H) [PMID 16189514, 17145710]; SF1 (IP) [PMID 16189514]; GGA2 (IP) [PMID 16189514]; ARF6 (Y2H) [PMID 17145710]; POM121 (IP) [PMID 16189514, 16713569]; TRIM23 (Y2H) [PMID 16189514]; TRIM23 (Y2H) [PMID 16189514]; RIBC2 (IP) [PMID 16189514]; CYTH2 (IP) [PMID 16189514]